# HIRIP3
Organism: Homo sapiens
Identifier: Q9BW71
Protein name: HIRA-interacting protein 3

Regulation collected from pathway and interaction resources:
- CSNK2A1 (Casein kinase II subunit alpha) activates HIRIP3 [HINT, PhosphoNetworks, Wang; PMID 17391060, 25852190, 32707033, 33961781]
- Signalling regulators without a cited paper, each activates HIRIP3: AKT1, CDK7, DYRK2, STK17A [PhosphoNetworks, Wang]
- Binding partners, no direction known: ABCF3 [HPRD, SPIKE; PMID 16169070]; CSNK2B [HINT, Lit-BM-17; PMID 17391060, 33961781, 35271311]; HIRA [HPRD, MPPI; PMID 9710638]

Intercellular roles and location: intracellular